SynGO synapse annotation of Ptprd
Organism: Rattus norvegicus
Type: Gene Ontology causal activity model
Rationale: PTPRD interacts with NGL-3 through their first two FNIII domains. 19/2/2018 Pim - PTPRD is a know presynaptic protein (see ticket #2248). It is shown to mediate cell-cell adhesion with NGL-3 in a cell-adhesion assay (Fig.7A+E). PTPRD expressed in HEKcells is able to cluster postsynaptic NGL-3 (Fig.7C). PTPRD is not able to induce postsynaptic differentiation (Fig.8).. Experimental description: EXPERIMENTAL PROCEDURES Hippocampal Neuron Culture, Transfection, and Immunocytochemistry Cultured hippocampal neurons were prepared from embryonic day 18 rat brain. DNA Constructs and Antibodies Full-length ectodomain of Rat NGL-3 (NGL-3-Ecto, XM_218615, aa 41-565), NGL-3-LRR (aa 40-377), and NGL-3-Ig (aa 365-458) were subcloned into pDisplay (Invitrogen). NGL-3-LRR (aa 1-373) and NGL-3-LRR-Q96A were subcloned into pEGFP-N1, in which EGFP was replaced with a human Fc domain. Point mutants of C-terminally EGFP-tagged NGL-3 (Q96A, K126A, D244A, H264A, D277A, K279A, and E282A) were subcloned to pEGFP-N1 (Clontech). The following deletion variants of LAR and LAR-related proteins were also subcloned into pDisplay; full-length ectodomain of human LAR (LAR-Ecto, Y00815, aa 17-1163), LAR-Ig1-3 (aa 35-295), LAR-FN1-8 (aa 309-1078), LAR-FN1-4 (aa 309-700), LAR-FN5-8 (aa 697-1078), LAR-FN1-2 (aa 309-504), LAR-FN3-4 (aa 498-700), LAR-FN1 (aa 309-420), LAR-FN2 (aa 399-520), human PTP-δ-Ecto (NM_002839, aa 21-1174), PTP-δ-FN1-2 (aa 323-518), human PTP-σ-Ecto (NM_130854, aa 30-1167), and PTP-σ-FN1-2 (aa 319-514).

Annotated activities:
1. activity of Ptprd [PMID 20139422]
   part of: synaptic membrane adhesion (occurs in hippocampal formation) [PMID 20139422]

Gene products: Ptprd